DIMBOA-glucoside activation (MetaCyc pathway; reactions matched in BKMS-react)

- 4-hydroxy-7-methoxy-3-oxo-3,4-dihydro-2H-1,4-benzoxazin-2-yl glucoside beta-D-glucosidase (EC 3.2.1.182); beta-glucosidase (EC 3.2.1.21) [Homo sapiens GBA3; Escherichia coli K-12 bglX; Arabidopsis thaliana BGLU1, BGLU2, BGLU3, BGLU4, BGLU5, BGLU6, BGLU7, BGLU8, BGLU9, BGLU10, BGLU11, BGLU12]: (2R)-4-hydroxy-7-methoxy-3-oxo-3,4-dihydro-2H-1,4-benzoxazin-2-yl beta-D-glucopyranoside + H2O = 2,4-dihydroxy-7-methoxy-2H-1,4-benzoxazin-3(4H)-one + D-glucose
   note: natural substrates
   ids: MetaCyc RXN-7082; SABIO-RK 13112; BRENDA BR50317,BS371586
Gene names in square brackets are Swiss-Prot proteins with that EC number.